Relations of Homo sapiens SNORD113-2 in Comparative Toxicogenomics Database, through Pathway Commons

SNORD113-2 is affected by aflatoxin B1 [PMID 27153756]; cyclosporin A [PMID 27989131].